CcpA regulon
Clostridium beijerincki NCIMB 8052, RegPrecise 3

Biological process: Carbohydrate metabolism
Effector: HPr, phosphocarrier protein
Regulator family: LacI
Regulator locus tag: Cbei_0047
Regulog: CcpA - Clostridia-1
Regulator type: Transcription factor
Regulation mode: repressor (activator)
Size: 135 genes in 74 operons
Method: comparative genomics reconstruction; positions are relative to the first gene's start codon

Regulated operons:
- Cbei_4683. Site: ATATAAAAGATAATAA at -83 (score 4.1). Genes: Cbei_4683: PTS system, cellobiose-specific IIC component (EC 2.7.1.69).
- aroF-aroB-aroA-aroC-pheA-aroE-aroK. Site: ATGCAAAAATTTTATA at -223 (score 4.1). Genes: aroF (Cbei_4577): 2-keto-3-deoxy-D-arabino-heptulosonate-7-phosphate synthase I beta (EC 2.5.1.54); aroB (Cbei_4576): 3-dehydroquinate synthase (EC 4.2.3.4); aroA (Cbei_4575): 5-enolpyruvylshikimate-3-phosphate synthase (EC 2.5.1.19); aroC (Cbei_4574): Chorismate synthase (EC 4.2.3.5); pheA (Cbei_4573): Chorismate mutase I (EC 5.4.99.5) / Prephenate dehydratase (EC 4.2.1.51) # AroHI/PheAIp/ACT domain; aroE (Cbei_4572): Chorismate mutase I (EC 5.4.99.5) / Shikimate 5-dehydrogenase I alpha (EC 1.1.1.25); aroK (Cbei_4571): Shikimate kinase I (EC 2.7.1.71).
- Cbei_4985. Site: ATGAAAATATTTTCAT at -131 (score 4.7). Genes: Cbei_4985: Predicted transcriptional regulator of glucosides utilization, RpiR family.
- Cbei_4640-Cbei_4639. Site: TAGAAAAAAATTAAAA at -214 (score 4.3). Genes: Cbei_4640: PTS system, cellobiose-specific IIA component (EC 2.7.1.69); Cbei_4639: PTS system, cellobiose-specific IIB component (EC 2.7.1.69).
- tal. Sites: AAATAAATATTTACAT at -112 (score 4); TATTAAATGATTTTTA at -43 (score 4). Genes: tal (Cbei_2386): Transaldolase (EC 2.2.1.2).
- clpB. Sites: TTAAAAAAGTTTAATA at -253 (score 4.4); ATAAAAAAATTTAAAA at -151 (score 4.3). Genes: clpB (Cbei_0645): ATP-dependent chaperone ClpB.
- Cbei_4806-glvA2-Cbei_4804. Site: AAGAAAATTATAAAAT at -35 (score 4.1). Genes: Cbei_4806: PTS system, predicted maltose a-specific IICB component (EC 2.7.1.69); glvA2 (Cbei_4805): Maltose-6'-phosphate glucosidase (EC 3.2.1.122); Cbei_4804: PTS system, predicted maltose-specific IIA component (EC 2.7.1.69).
- niaX. Site: ATATAAAATTTTTAAA at -178 (score 4.2). Genes: niaX (Cbei_1404): Substrate-specific component NiaX of predicted niacin ECF transporter.
- fucO. Site: TTGAAAACGATTTATA at -119 (score 4.7). Genes: fucO (Cbei_0455): Lactaldehyde reductase (EC 1.1.1.77).
- htd2. Site: TTGAAAATACTTACAA at -58 (score 4.1). Genes: htd2 (Cbei_3349): 3-hydroxybutyryl-CoA dehydratase (EC 4.2.1.55).
- glpP. Site: AAGAAAACAATTACAT at -26 (score 4.5). Genes: glpP (Cbei_4510): Glycerol uptake operon antiterminator regulatory protein.
- glpA-Cbei_4507-Cbei_4506. Site: AAGTATACATTTACAT at -143 (score 3.9). Genes: glpA (Cbei_4508): Glycerol-3-phosphate dehydrogenase (EC 1.1.5.3); Cbei_4507: Sarcosine oxidase alpha subunit (EC 1.5.3.1); Cbei_4506: Uncharacterized predected metal-binding protein.
- glpK. Site: ATATAAATAATAAATT at -73 (score 3.9). Genes: glpK (Cbei_4509): Glycerol kinase (EC 2.7.1.30).
- glpF. Site: TTTAAAACTTTTAAAT at -132 (score 4.4). Genes: glpF (Cbei_4511): Glycerol uptake facilitator protein.
- dhaK-dhaM-dhaL. Site: ATATAAATAATTTTAA at -52 (score 4). Genes: dhaK (Cbei_2148): Phosphoenolpyruvate-dihydroxyacetone phosphotransferase (EC 2.7.1.121), dihydroxyacetone binding subunit DhaK; dhaM (Cbei_2149): Phosphoenolpyruvate-dihydroxyacetone phosphotransferase (EC 2.7.1.121), ADP-binding subunit DhaL; dhaL (Cbei_2150): Phosphoenolpyruvate-dihydroxyacetone phosphotransferase (EC 2.7.1.121), subunit DhaM; DHA-specific IIA component.
- bglP. Sites: TTTAAAAAGAATAAAA at -141 (score 4.1); AAGAAAACGTTAATAG at 49 (score 4). Genes: bglP (Cbei_3273): PTS system, beta-glucoside-specific IIBCA component (EC 2.7.1.69).
- Cbei_3272-bglH2. Site: ATGAAAAAAATAATTA at 0 (score 4.2). Genes: Cbei_3272: Putative secreted hydrolase; bglH2 (Cbei_3271): Aryl-phospho-beta-D-glucosidase (EC 3.2.1.86).
- mtlA. Site: TTGAAAAGGTATTCTT at -86 (score 4). Genes: mtlA (Cbei_0242): PTS system, mannitol-specific IIBC component (EC 2.7.1.69).
- Cbei_3335. Site: ATGAAAAAGGTTATTA at 85 (score 4.2). Genes: Cbei_3335: Transcriptional regulator, TetR family.
- xynD. Sites: TTGTAAACGATTATTG at -142 (score 4); TAATAAATATTTTATT at -35 (score 3.9). Genes: xynD (Cbei_4126): Beta-xylosidase (EC 3.2.1.37).
- xynT. Site: AAGAAAAATATTATAA at -41 (score 4.2). Genes: xynT (Cbei_4125): Xyloside transporter XynT.
- Cbei_4636-Cbei_4635-Cbei_4634. Site: TTGTAAACGTTTTATA at -162 (score 4.7). Genes: Cbei_4636: PTS system, cellobiose-specific IIA component (EC 2.7.1.69); Cbei_4635: PTS system, cellobiose-specific IIB component (EC 2.7.1.69); Cbei_4634: PTS system, cellobiose-specific IIC component (EC 2.7.1.69).
- Cbei_1475-Cbei_1476-bglC-Cbei_1478. Sites: CTGAAAATATTTTTAA at -176 (score 4.1); TTGAAAAAGTTTTTAT at -46 (score 4.8). Genes: Cbei_1475: PTS system, cellobiose-specific IIA component (EC 2.7.1.69); Cbei_1476: PTS system, cellobiose-specific IIB component (EC 2.7.1.69); bglC (Cbei_1477): Beta-glucosidase (EC 3.2.1.21); Cbei_1478: PTS system, cellobiose-specific IIC component (EC 2.7.1.69).
- treB-treA. Sites: TATTAAACATTTTCAA at -215 (score 4.1); TTGTAAACATTTAAAT at -134 (score 4.6). Genes: treB (Cbei_2320): PTS system, trehalose-specific IIB component (EC 2.7.1.69) / PTS system, trehalose-specific IIC component (EC 2.7.1.69); treA (Cbei_2321): Trehalose-6-phosphate hydrolase (EC 3.2.1.93).
- Cbei_4325. Site: TTGAAAAAATTTTTAT at -203 (score 4.6). Genes: Cbei_4325: Predicted N-acetylglucosaminyltransferase (EC 2.4.1.-).
- Cbei_2423. Site: ATGAAAATATTATAAT at -27 (score 4.5). Genes: Cbei_2423: Predicted ABC transporter, periplasmic protein.
- galM. Site: ATGTAAATGTATACTA at -55 (score 4.2). Genes: galM (Cbei_4465): Aldose 1-epimerase (EC 5.1.3.3).
- ygeY-ygeW-yqeA. Sites: TTGAAAATATTTACAA at -245 (score 4.5); ATAAAAAATTTTTTTT at -184 (score 4.2). Genes: ygeY (Cbei_1967): Putative deacetylase; ygeW (Cbei_1968): Putative ornithine carbamoyltransferase (EC 2.1.3.3); yqeA (Cbei_1969): Carbamate kinase (EC 2.7.2.2).
- leuA1. Site: ATAAAAATGATTAAAT at -192 (score 4.5). Genes: leuA1 (Cbei_2175): 2-isopropylmalate synthase (EC 2.3.3.13).
- xylB. Site: AAGTAAACGATTTAAA at -41 (score 4.6). Genes: xylB (Cbei_4452): Ribulokinase (EC 2.7.1.16).
- Cbei_0663. Sites: ATTAAATTGTTTTATA at -234 (score 4.2); ATGAAAATGAATTTTT at -190 (score 4.2); TAGAAAATTATATAAT at -100 (score 4.1). Genes: Cbei_0663: Hypothetical membrane protein.
- Cbei_3986. Site: AAGAAAATGTTTACTT at -59 (score 4.6). Genes: Cbei_3986: Putative S-layer protein (peptidoglycan anchored).
- Cbei_3501-Cbei_3500-Cbei_3499-Cbei_3498. Site: TTGAAAACGTTATATA at -33 (score 4.6). Genes: Cbei_3501: Predicted carbohydrate ABC transporter, periplasmic substrate-binding protein; Cbei_3500: Predicted carbohydrate , permease protein; Cbei_3499: Predicted carbohydrate ABC transporter, permease protein; Cbei_3498: Hypothetical protein.
- Cbei_4156-ltaE. Site: ATAATAACATTTTAAA at -156 (score 4.1). Genes: Cbei_4156: Zinc protease (EC 3.4.-.-); ltaE (Cbei_4155): Low-specificity L-threonine aldolase (EC 4.1.2.5).
- Cbei_3872-Cbei_3871. Site: ATAAAAACTTTTTTAT at -48 (score 4.3). Genes: Cbei_3872: PTS system, mannose-specific IIC component (EC 2.7.1.69) / PTS system, fructose-specific IIC component (EC 2.7.1.69); Cbei_3871: PTS system, mannose-specific IID component (EC 2.7.1.69).
- Cbei_4912-Cbei_4911. Site: TTAAAAAAGTTTTTAT at -48 (score 4.5). Genes: Cbei_4912: PTS system, mannose-specific IIC component (EC 2.7.1.69) / PTS system, fructose-specific IIC component (EC 2.7.1.69); Cbei_4911: PTS system, mannose-specific IID component (EC 2.7.1.69).
- Cbei_4661. Site: TTTAAAACGTTTAATT at -74 (score 4.6). Genes: Cbei_4661: Transcriptional regulator, AraC family.
- cheY-cheX. Site: ATGATAAATTTATTAT at -132 (score 4.1). Genes: cheY (Cbei_4959): Chemotaxis protein cheY; cheX (Cbei_4958): Chemotaxis protein CheX.
- araF-araG-araH. Site: ATGAAAACGTATTAAT at -186 (score 4.6). Genes: araF (Cbei_4450): L-arabinose ABC transporter, substrate-binding periplasmic protein (TC 3.A.1.2.2); araG (Cbei_4449): L-arabinose ABC transporter, ATP-binding protein; araH (Cbei_4448): L-arabinose ABC transporter, permease protein (TC 3.A.1.2.2).
- livK-livH-livM-livG-livF. Sites: ATGATAACGTTTTTAT at -188 (score 4.7); ATATAAAATATTAAAT at -153 (score 4.1). Genes: livK (Cbei_5042): Branched-chain amino acid ABC transporter, amino acid-binding protein (TC 3.A.1.4.1); livH (Cbei_5043): High-affinity branched-chain amino acid transport system permease protein (TC 3.A.1.4.1); livM (Cbei_5044): Branched-chain amino acid transport system permease protein (TC 3.A.1.4.1); livG (Cbei_5045): Branched-chain amino acid transport ATP-binding protein (TC 3.A.1.4.1); livF (Cbei_5046): Branched-chain amino acid transport ATP-binding protein (TC 3.A.1.4.1).
- livK-livH-livM-livF-livF. Sites: ATTTTAACGTTAAAAA at -225 (score 4.1); AAGTAAATATTATTAT at -168 (score 4.1). Genes: livK (Cbei_2769): Branched-chain amino acid ABC transporter, amino acid-binding protein (TC 3.A.1.4.1); livH (Cbei_2768): High-affinity branched-chain amino acid transport system permease protein (TC 3.A.1.4.1); livM (Cbei_2767): Branched-chain amino acid transport system permease protein (TC 3.A.1.4.1); livF (Cbei_2766): Branched-chain amino acid transport ATP-binding protein (TC 3.A.1.4.1); livF (Cbei_2765): Branched-chain amino acid transport ATP-binding protein (TC 3.A.1.4.1).
- malH-malF-malG-malQ. Site: AAGAAAAGGTTAACAA at -205 (score 4.1). Genes: malH (Cbei_0230): Maltose/maltodextrin ABC transporter, periplasmic component; malF (Cbei_0231): Maltose/maltodextrin ABC transporter, permease protein MalF; malG (Cbei_0232): Maltose/maltodextrin ABC transporter, permease protein MalG; malQ (Cbei_0233): 4-alpha-glucanotransferase (amylomaltase) (EC 2.4.1.25).
- kdpX. Site: ATGAAAATTATTTAAT at -227 (score 4.6). Genes: kdpX (Cbei_2026): Uncharacterized protein of kdp operon, kdpX.
- YkgB. Site: AATTAAATGATTAAAA at -103 (score 4.2). Genes: YkgB (Cbei_1278): Predicted 6-phosphogluconolactonase.
- ptnA-manY-ptnD. Site: ATAAAAATTATTTTAT at -374 (score 4.1). Genes: ptnA (Cbei_0711): PTS system, mannose-specific IIBA component (EC 2.7.1.69); manY (Cbei_0712): PTS system, mannose-specific IIC component (EC 2.7.1.69); ptnD (Cbei_0713): PTS system, mannose-specific IID component (EC 2.7.1.69).
- ydiF-yxjC. Site: TTTAAAAAAATAATAT at -112 (score 4.1). Genes: ydiF (Cbei_2040): Coenzyme A transferase; yxjC (Cbei_2041): Predicted D-beta-hydroxybutyrate permease.
- atoE-hbd2-ydiF. Site: TTGAAAAAATTTTCTT at -194 (score 4.6). Genes: atoE (Cbei_3821): Short chain fatty acids transporter; hbd2 (Cbei_3820): 3-hydroxybutyryl-CoA dehydrogenase (EC 1.1.1.157); ydiF (Cbei_3819): Coenzyme A transferase.
- ydiF-yxjC. Site: ATGTAAATGTTTACTT at -226 (score 4.7). Genes: ydiF (Cbei_3351): Coenzyme A transferase; yxjC (Cbei_3350): Predicted D-beta-hydroxybutyrate permease.
- Cbei_2038. Site: ATTAAAATGATTTAAT at -60 (score 4.7). Genes: Cbei_2038: 3-hydroxybutyryl-CoA dehydratase (EC 4.2.1.55).
- abrB. Site: TTATAAATATTTAAAA at -95 (score 4.1). Genes: abrB (Cbei_4885): Transition state regulatory protein AbrB.
- Cbei_5019-glvA2-Cbei_5017. Site: ATGAAAACGTATATAT at -60 (score 4.5). Genes: Cbei_5019: PTS system, predicted maltose a-specific IICB component (EC 2.7.1.69); glvA2 (Cbei_5018): Maltose-6'-phosphate glucosidase (EC 3.2.1.122); Cbei_5017: PTS system, predicted maltose-specific IIA component (EC 2.7.1.69).
- pagL-glcB-ypqE. Site: ATGAAAATATTTTCAT at -195 (score 4.7). Genes: pagL (Cbei_4984): Phospho-alpha-glucosidase (EC 3.2.1.122); glcB (Cbei_4983): PTS system, maltose and glucose-specific IICBA component (EC 2.7.1.69); ypqE (Cbei_4982): PTS system, glucose-specific IIA component (EC 2.7.1.69).
- licH-bglP-Cbei_4845. Site: ATTAAAACGTTTAAAA at -74 (score 4.7). Genes: licH (Cbei_4847): 6-phospho-beta-glucosidase (EC 3.2.1.86); bglP (Cbei_4846): Beta-glucoside-specific phosphotransferase enzyme IIBCA component (EC 2.7.1.69); Cbei_4845: Predicted racemase.
- Cbei_4918. Site: ATGAAAATATTATATT at -134 (score 4.4). Genes: Cbei_4918: Possible membrane-associated methyl-accepting chemotaxis protein fused to HAMP domain.
- Cbei_2912. Sites: TGGTAAAAGTTAATAT at -156 (score 4.1); ATTAAAATTATAATAA at -139 (score 3.9); TTATAAATATTTAATA at -41 (score 4). Genes: Cbei_2912: Possible membrane-associated methyl-accepting chemotaxis protein fused to HAMP domain.
- Cbei_2495. Sites: AAAAAAATATTTATAA at -126 (score 4); ATGAAAACATTTAAAT at -92 (score 4.8). Genes: Cbei_2495: Predicted uronate isomerase.
- tal. Site: AAGAAAATGTCTAAAT at -117 (score 4). Genes: tal (Cbei_4454): Transaldolase (EC 2.2.1.2).
- araA. Site: ATGAAAAGGTATACTA at -192 (score 3.9). Genes: araA (Cbei_4457): L-arabinose isomerase (EC 5.3.1.4).
- bglH. Site: ATATAAACATTTTATA at -61 (score 4.2). Genes: bglH (Cbei_2832): Aryl-phospho-beta-D-glucosidase (EC 3.2.1.86).
- uxaC-uxaB. Sites: AAGAAAAAGTTTATAT at -254 (score 4.6); ATAATAAAGTTATCAA at -99 (score 4.1). Genes: uxaC (Cbei_1832): Uronate isomerase (EC 5.3.1.12); uxaB (Cbei_1833): Altronate oxidoreductase (EC 1.1.1.58).
- CAC2689. Site: ATGATAACAATTTTAA at -29 (score 4.3). Genes: CAC2689 (Cbei_1222): Hypothetical protein.
- nifJ2. Site: TTTTAAAAGTTATAAT at -223 (score 4.4). Genes: nifJ2 (Cbei_1853): Pyruvate-flavodoxin oxidoreductase (EC 1.2.7.-).
- uxaB-uxaA. Sites: ATATAAAATTTTAATT at -261 (score 4.1); AAATAAACTTTTACTT at -157 (score 3.9); ATTAAAATGATAGCAT at -86 (score 4). Genes: uxaB (Cbei_1838): Altronate oxidoreductase (EC 1.1.1.58); uxaA (Cbei_1839): Altronate hydrolase (EC 4.2.1.7).
- uxaC-uxuT. Site: AAGAAAACGTTATAGT at -129 (score 4). Genes: uxaC (Cbei_4657): Uronate isomerase (EC 5.3.1.12); uxuT (Cbei_4656): Predicted oligogalacturonide transporter.
- uxaC-uxuT. Site: ATATAAAATATTTATT at -37 (score 4). Genes: uxaC (Cbei_4082): Uronate isomerase (EC 5.3.1.12); uxuT (Cbei_4081): Predicted oligogalacturonide transporter.
- Cbei_4681. Sites: TTTAAAAAGTTATTTT at -244 (score 4.3); ATTATAAAGATTTAAA at -42 (score 4.3). Genes: Cbei_4681: Predicted xylose isomerase.
- Cbei_2389. Sites: TTGATAATAATAAATT at -171 (score 3.9); ATAAAAATTATTAAAT at -126 (score 4.2). Genes: Cbei_2389: Predicted xylose isomerase.
- scrR-scrB-scrK. Site: ATAATAATATTTATAT at -37 (score 4). Genes: scrR (Cbei_5011): Sucrose operon repressor ScrR, LacI family; scrB (Cbei_5010): Sucrose-6-phosphate hydrolase (EC 3.2.1.26); scrK (Cbei_5009): Fructokinase (EC 2.7.1.4).
- Cbei_4705. Site: ATGATAATGTTAACAT at -51 (score 4.4). Genes: Cbei_4705: PTS system, maltose and glucose-specific IICB component (EC 2.7.1.69).
- Cbei_2388. Site: TTATAAAAGTTAAAAT at -145 (score 4.3). Genes: Cbei_2388: Hypothetical protein.
- xylB-xylR. Sites: ATGAAAATGTATTCAA at -152 (score 4.4); TTTAAAAAGTTATTTA at -83 (score 4.2). Genes: xylB (Cbei_2384): Xylulose kinase (EC 2.7.1.17); xylR (Cbei_2385): Transcription repressor of xylose utilization, ROK family.
- mutT1. Site: TTTAAAAATATTTAAT at -132 (score 4.3). Genes: mutT1 (Cbei_2775): Mutator mutT protein (7,8-dihydro-8-oxoguanine-triphosphatase) (EC 3.6.1.-).
- glnN. Site: TTATTAATGTTTTTAA at -70 (score 4). Genes: glnN (Cbei_0444): Glutamine synthetase type III, GlnN (EC 6.3.1.2).
- Cbei_3239. Site: TAGATAATGTTTTTTA at -172 (score 4.1). Genes: Cbei_3239: Conserved hypothetical protein.
